Pathway figure: MicroRNA biosynthesis pathway
Paper: miRNA as a New Regulatory Mechanism of Estrogen Vascular Action. Daniel Pérez-Cremades, et al. Int J Mol Sci. 2018 Feb;19(2):473. PMC5855695, F1
Possible Homo sapiens genes, matched automatically to the figure's text: DROSHA, DGCR8, AGO1, AGO4, AGO2, AGO3

Caption: MicroRNA biosynthesis pathway. MicroRNAs (miRNAs) are transcribed by RNA polymerase II (Pol II) activity to generate the primary transcripts (pri-miRNAs). miRNA production is a two-step process involving nuclear cropping and cytosolic dicing processes. First, pri-miRNA cleavage is mediated by a processing complex comprising the RNase III, Drosha, and DiGeorge syndrome critical region 8 (DGCR8), which is also known as the microprocessor complex. This generates a hairpin-shaped pre-miRNA, which is recognized by nuclear exportin 5 and is exported to the cytoplasm where the RNase III, Dicer, cleaves pre-miRNA into 22-nucleotide miRNA duplexes. One strand from the cleavage products remains as a mature miRNA on the Argonaute (AGO) 1–4 proteins, whereas the other strand is degraded. Dicer, TAR RNA-binding protein (TRBP), protein kinase R-activating protein (PACT), and AGO 1–4 proteins mediate the assembly of the RISC (RNA-induced silencing complex). Finally, miRNAs guide translational repression by base-pairing with their target mRNAs, while AGO proteins recruit factors that induce this translational repression.
